Automatic matches of the figure's words to Homo sapiens gene names (unchecked): PRMT2, TLR4, PRMT3, PRMT1, PRMT7, PRMT9, PRMT5, CGAS, MAVS, IFI16, TRAF6, TBK1, IRF3, NLRC5, PRMT6

Caption: PRMTs regulate antiviral innate immunity. PRMT1 methylates cGAS to repress the DNA sensor cGAS/STING signaling pathway, while methylating TBK1 to promote its activation and downstream signals. PRMT1 also methylates STAT1 to promote its nuclear DNA binding and IFN response. PRMT2 stimulates the TLR4/IRF3 pathway to enhance IFN-β production and methylates TRAF6 to prevent its ubiquitination and interaction with MAVS. PRMT3 inhibits RIG-1 activation. PRMT5 methylates cGAS and IFI16 to inhibit cGAS/STING, while interacting with nuclear cGAS to promote H3R2me2s and IFN gene expression. PRMT5 also negatively regulates the transcription of NLRC5, which is required for antigen presentation. PRMT6 sequesters IRF3 to inhibit its activation. PRMT7 methylates MAVS to inhibit its interaction with RIG-I, while PRMT9 methylates MAVS to inhibit its aggregation and autoactivation. cGAS, cyclic GMP-AMP synthase; IFI16, interferon gamma inducible protein 16; IFN, interferon; IRF3, interferon regulatory factor 3; ISG, interferon-stimulated gene; JAK, Janus kinase; MAVS, mitochondrial antiviral signaling protein; MDA5, Melanoma differentiation-associated gene 5; MHC-1, major histocompatibility complex, class I; NEMO, inhibitor of nuclear factor kappa B kinase regulatory subunit gamma; NLRC5, NLR family CARD domain containing 5; RIG-1, retinoic acid-inducible gene I; PRMT, protein arginine methyltransferase; STAT1, signal transducer and activator of transcription 1; STING, stimulator of interferon gene; TBK1, TANK binding kinase 1; TLR4, toll like receptor 4; TRAF6, TNF receptor associated factor 6; TRIF, TIR domain containing adaptor molecule 1; Me, methylation; P, phosphorylation; Ub, ubiquitination.
Paper: Protein arginine methylation in viral infection and antiviral immunity. Kai Zheng, et al. Int J Biol Sci. 2023;19(16). PMC10620831, F8
Pathway figure: PRMTs regulate antiviral innate immunity
